Curated chemical-gene interactions, Comparative Toxicogenomics Database (part 5 of 12)
Organism: Rattus norvegicus

- [estradiol 3-benzoate co-treated with [the compound co-treated with Estradiol]] results in increased expression of GMFG mRNA (PMID 32741896)
- [estradiol 3-benzoate co-treated with [the compound co-treated with Estradiol]] results in increased expression of GNA15 mRNA (PMID 32741896)
- [bisphenol A co-treated with the compound] results in increased expression of GNAI1 mRNA (PMID 26496021)
- [bisphenol A co-treated with the compound] results in increased expression of GNAL mRNA (PMID 26496021)
- [bisphenol A co-treated with the compound] results in decreased expression of GNAO1 mRNA (PMID 26496021)
- [estradiol 3-benzoate co-treated with [the compound co-treated with Estradiol]] results in decreased expression of GNAT2 mRNA (PMID 32741896)
- the compound inhibits the reaction [Dexamethasone results in decreased expression of GNAZ mRNA] (PMID 20032058)
- the compound inhibits the reaction [Dexamethasone results in decreased expression of GNG3 mRNA] (PMID 20032058)
- [estradiol 3-benzoate co-treated with [the compound co-treated with Estradiol]] results in increased expression of GNGT2 mRNA (PMID 32741896)
- the compound inhibits the reaction [Dexamethasone results in increased expression of GNMT mRNA] (PMID 20032058)
- GNRH1 protein results in increased abundance of the compound (PMID 2667955)
- the compound affects the reaction [Phenylephrine affects the secretion of GNRH1 protein] (PMID 1975657)
- the compound inhibits the reaction [Dexamethasone results in increased expression of GOLM1 mRNA] (PMID 20032058)
- [bisphenol A co-treated with the compound] results in increased expression of GOSR1 mRNA (PMID 26496021)
- [bisphenol A co-treated with the compound] results in decreased expression of GP1BA mRNA (PMID 26496021)
- [estradiol 3-benzoate co-treated with [the compound co-treated with Estradiol]] results in increased expression of GP2 mRNA (PMID 32741896)
- [estradiol 3-benzoate co-treated with [the compound co-treated with Estradiol]] results in increased expression of GP6 mRNA (PMID 32741896)
- [estradiol 3-benzoate co-treated with [the compound co-treated with Estradiol]] results in increased expression of GPAT3 mRNA (PMID 32741896)
- [bisphenol A co-treated with the compound] results in increased expression of GPAT4 mRNA (PMID 26496021)
- [the compound co-treated with Estradiol] results in increased expression of GPC2 mRNA (PMID 32741896)
- [bisphenol A co-treated with the compound] results in decreased expression of GPC3 mRNA (PMID 26496021)
- [estradiol 3-benzoate co-treated with [the compound co-treated with Estradiol]] results in decreased expression of GPC5 mRNA (PMID 32741896)
- [bisphenol A co-treated with the compound] results in increased expression of GPD1L mRNA (PMID 26496021)
- the compound inhibits the reaction [Dexamethasone results in increased expression of GPNMB mRNA] (PMID 20032058)
- [the compound co-treated with Estradiol] results in increased expression of GPR150 mRNA (PMID 32741896)
- [bisphenol A co-treated with the compound] results in increased expression of GPR155 mRNA (PMID 26496021)
- [estradiol 3-benzoate co-treated with [the compound co-treated with Estradiol]] results in increased expression of GPR176 mRNA (PMID 32741896)
- [estradiol 3-benzoate co-treated with [the compound co-treated with Estradiol]] results in increased expression of GPR31 mRNA (PMID 32741896)
- [estradiol 3-benzoate co-treated with [the compound co-treated with Estradiol]] results in increased expression of GPR34 mRNA (PMID 32741896)
- [estradiol 3-benzoate co-treated with [the compound co-treated with Estradiol]] results in increased expression of GPR35 mRNA (PMID 32741896)
- the compound inhibits the reaction [Dexamethasone results in decreased expression of GPR37 mRNA] (PMID 20032058)
- [estradiol 3-benzoate co-treated with [the compound co-treated with Estradiol]] results in increased expression of GPR68 mRNA (PMID 32741896)
- [estradiol 3-benzoate co-treated with [the compound co-treated with Estradiol]] results in increased expression of GPR84 mRNA (PMID 32741896)
- [estradiol 3-benzoate co-treated with [the compound co-treated with Estradiol]] results in increased expression of GPR87 mRNA (PMID 32741896)
- [estradiol 3-benzoate co-treated with [the compound co-treated with Estradiol]] results in increased expression of GPRC5A mRNA (PMID 32741896)
- [estradiol 3-benzoate co-treated with [the compound co-treated with Estradiol]] results in increased expression of GPX2 mRNA (PMID 32741896)
- the compound inhibits the reaction [Dexamethasone results in increased expression of GPX3 mRNA] (PMID 20032058)
- [bisphenol A co-treated with the compound] results in increased expression of GPX4 mRNA (PMID 26496021)
- [estradiol 3-benzoate co-treated with [the compound co-treated with Estradiol]] results in increased expression of GRAP mRNA (PMID 32741896)
- [estradiol 3-benzoate co-treated with [the compound co-treated with Estradiol]] results in increased expression of GREB1 mRNA (PMID 32741896)
- [bisphenol A co-treated with the compound] results in increased expression of GRIA3 mRNA (PMID 26496021)
- the compound inhibits the reaction [Dexamethasone results in decreased expression of GRIN2B mRNA] (PMID 20032058)
- [the compound co-treated with Estradiol] results in increased expression of GRIN2C mRNA (PMID 32741896)
- the compound inhibits the reaction [Dexamethasone results in decreased expression of GRIN3B mRNA] (PMID 20032058)
- the compound inhibits the reaction [Dexamethasone results in decreased expression of GRK6 mRNA] (PMID 20032058)
- [estradiol 3-benzoate co-treated with [the compound co-treated with Estradiol]] results in increased expression of GSAP mRNA (PMID 32741896)
- [estradiol 3-benzoate co-treated with [the compound co-treated with Estradiol]] results in increased expression of GSC mRNA (PMID 32741896)
- [bisphenol A co-treated with the compound] results in decreased expression of GSDMA mRNA (PMID 26496021)
- [Methylnitrosourea co-treated with the compound] results in decreased expression of GSK3B protein (PMID 25164625)
- Quercetin inhibits the reaction [[Methylnitrosourea co-treated with the compound] results in decreased expression of GSK3B protein] (PMID 25164625)
- [estradiol 3-benzoate co-treated with [the compound co-treated with Estradiol]] results in decreased expression of GSTA3L1 mRNA (PMID 32741896)
- the compound inhibits the reaction [Dexamethasone results in increased expression of GSTM2 mRNA] (PMID 20032058)
- the compound inhibits the reaction [Dexamethasone results in increased expression of GSTM5 mRNA] (PMID 20032058)
- [the compound co-treated with Estradiol] results in increased expression of GSTM6 mRNA (PMID 32741896)
- the compound inhibits the reaction [Dexamethasone results in decreased expression of GUCA1A mRNA] (PMID 20032058)
- [bisphenol A co-treated with the compound] results in increased expression of GUCY2C mRNA (PMID 26496021)
- [estradiol 3-benzoate co-treated with [the compound co-treated with Estradiol]] results in increased expression of GXYLT2 mRNA (PMID 32741896)
- [the compound co-treated with Estradiol] results in increased expression of GYS2 mRNA (PMID 32741896)
- [bisphenol A co-treated with the compound] results in increased expression of GZMB mRNA (PMID 26496021)
- [estradiol 3-benzoate co-treated with [the compound co-treated with Estradiol]] results in increased expression of GZMB mRNA (PMID 32741896)
- [estradiol 3-benzoate co-treated with [the compound co-treated with Estradiol]] results in increased expression of GZMM mRNA (PMID 32741896)
- [bisphenol A co-treated with the compound] results in increased expression of H2AX mRNA (PMID 26496021)
- the compound inhibits the reaction [Dexamethasone results in decreased expression of HAO1 mRNA] (PMID 20032058)
- [the compound co-treated with Estradiol] results in increased expression of HAPLN2 mRNA (PMID 32741896)
- [bisphenol A co-treated with the compound] results in increased expression of HARBI1 mRNA (PMID 26496021)
- [bisphenol A co-treated with the compound] results in increased expression of HAS2 mRNA (PMID 26496021)
- [bisphenol A co-treated with the compound] results in decreased expression of HAVCR1 mRNA (PMID 26496021)
- [estradiol 3-benzoate co-treated with [the compound co-treated with Estradiol]] results in increased expression of HCK mRNA (PMID 32741896)
- [estradiol 3-benzoate co-treated with [the compound co-treated with Estradiol]] results in increased expression of HCST mRNA (PMID 32741896)
- [estradiol 3-benzoate co-treated with [the compound co-treated with Estradiol]] results in increased expression of HDAC9 mRNA (PMID 32741896)
- [estradiol 3-benzoate co-treated with [the compound co-treated with Estradiol]] results in increased expression of HELZ2 mRNA (PMID 32741896)
- [bisphenol A co-treated with the compound] results in increased expression of HERC4 mRNA (PMID 26496021)
- [estradiol 3-benzoate co-treated with [the compound co-treated with Estradiol]] results in increased expression of HERC6 mRNA (PMID 32741896)
- [estradiol 3-benzoate co-treated with [the compound co-treated with Estradiol]] results in increased expression of HEYL mRNA (PMID 32741896)
- [the compound co-treated with Estradiol] results in increased expression of HGF mRNA (PMID 32741896)
- Finasteride inhibits the reaction [the compound results in increased expression of HIF1A protein] (PMID 27866977)
- Qing Ye Dan inhibits the reaction [the compound results in increased expression of HIF1A protein] (PMID 27866977)
- swertiamarin inhibits the reaction [the compound results in increased expression of HIF1A protein] (PMID 27866977)
- [bisphenol A co-treated with the compound] results in decreased expression of HIF1AN mRNA (PMID 26496021)
- [estradiol 3-benzoate co-treated with [the compound co-treated with Estradiol]] results in increased expression of HIP1 mRNA (PMID 32741896)
- [estradiol 3-benzoate co-treated with [the compound co-treated with Estradiol]] results in increased expression of HK3 mRNA (PMID 32741896)
- [estradiol 3-benzoate co-treated with [the compound co-treated with Estradiol]] results in increased expression of HMOX1 mRNA (PMID 32741896)
- the compound inhibits the reaction [Dexamethasone results in decreased expression of HOMER1 mRNA] (PMID 20032058)
- the compound inhibits the reaction [Dexamethasone results in decreased expression of HOPX mRNA] (PMID 20032058)
- [bisphenol A co-treated with the compound] results in decreased expression of HOXB5 mRNA (PMID 26496021)
- [the compound co-treated with Estradiol] affects the reaction [estradiol-17 beta-benzoate results in increased methylation of HPCAL1 promoter] (PMID 22109888)
- [[the compound co-treated with Estradiol] affects the reaction [estradiol-17 beta-benzoate results in increased methylation of HPCAL1 promoter]] which affects the expression of HPCAL1 protein (PMID 22109888, 22109888)
- [the compound co-treated with Estradiol] results in increased methylation of HPCAL1 promoter (PMID 22109888)
- [[the compound co-treated with Estradiol] results in increased methylation of HPCAL1 promoter] which results in decreased expression of HPCAL1 mRNA (PMID 22109888, 22109888)
- the compound inhibits the reaction [Dexamethasone results in decreased expression of HPS1 mRNA] (PMID 20032058)
- [bisphenol A co-treated with the compound] results in decreased expression of HRH2 mRNA (PMID 26496021)
- [estradiol 3-benzoate co-treated with [the compound co-treated with Estradiol]] results in increased expression of HROB mRNA (PMID 32741896)
- [estradiol 3-benzoate co-treated with [the compound co-treated with Estradiol]] results in increased expression of HSD11B2 mRNA (PMID 32741896)
- [Cyproterone Acetate co-treated with the compound] results in increased expression of HSD3B5 mRNA (PMID 25603467)
- [estradiol 3-benzoate co-treated with [the compound co-treated with Estradiol]] results in increased expression of HSH2D mRNA (PMID 32741896)
- [bisphenol A co-treated with the compound] results in increased expression of HSPA8 mRNA (PMID 26496021)
- [Estradiol co-treated with the compound] results in increased expression of HSPB1 mRNA (PMID 11375906)
- [bisphenol A co-treated with the compound] results in increased expression of HSPH1 mRNA (PMID 26496021)
- [estradiol 3-benzoate co-treated with [the compound co-treated with Estradiol]] results in decreased expression of HTR2C mRNA (PMID 32741896)
- [bisphenol A co-treated with the compound] results in increased expression of HTR3A mRNA (PMID 26496021)
- [bisphenol A co-treated with the compound] results in increased expression of HUNK mRNA (PMID 26496021)
- [estradiol 3-benzoate co-treated with [the compound co-treated with Estradiol]] results in increased expression of HVCN1 mRNA (PMID 32741896)
- [bisphenol A co-treated with the compound] results in increased expression of IAH1 mRNA (PMID 26496021)
- the compound inhibits the reaction [Dexamethasone results in increased expression of IAH1 mRNA] (PMID 20032058)
- [estradiol 3-benzoate co-treated with [the compound co-treated with Estradiol]] results in increased expression of ICAM2 mRNA (PMID 32741896)
- [estradiol 3-benzoate co-treated with [the compound co-treated with Estradiol]] results in increased expression of ICAM5 mRNA (PMID 32741896)
- [estradiol 3-benzoate co-treated with [the compound co-treated with Estradiol]] results in increased expression of ICOS mRNA (PMID 32741896)
- [Estradiol co-treated with the compound] results in increased expression of ID1 mRNA (PMID 11375906)
- [Estradiol co-treated with the compound] results in increased expression of ID1 protein (PMID 11375906)
- [bisphenol A co-treated with the compound] results in increased expression of ID4 mRNA (PMID 26496021)
- [estradiol 3-benzoate co-treated with [the compound co-treated with Estradiol]] results in increased expression of IER5 mRNA (PMID 32741896)
- [estradiol 3-benzoate co-treated with [the compound co-treated with Estradiol]] results in increased expression of IFI214 mRNA (PMID 32741896)
- [estradiol 3-benzoate co-treated with [the compound co-treated with Estradiol]] results in increased expression of IFI27L2B mRNA (PMID 32741896)
- [estradiol 3-benzoate co-treated with [the compound co-treated with Estradiol]] results in increased expression of IFI44 mRNA (PMID 32741896)
- [estradiol 3-benzoate co-treated with [the compound co-treated with Estradiol]] results in increased expression of IFI44L mRNA (PMID 32741896)
- [estradiol 3-benzoate co-treated with [the compound co-treated with Estradiol]] results in increased expression of IFI47 mRNA (PMID 32741896)
- [the compound co-treated with Estradiol] results in increased expression of IFIH1 mRNA (PMID 32741896)
- [estradiol 3-benzoate co-treated with [the compound co-treated with Estradiol]] results in increased expression of IFIT1BL mRNA (PMID 32741896)
- [estradiol 3-benzoate co-treated with [the compound co-treated with Estradiol]] results in increased expression of IFIT3 mRNA (PMID 32741896)
- [estradiol 3-benzoate co-treated with [the compound co-treated with Estradiol]] results in increased expression of IFITM1 mRNA (PMID 32741896)
- [bisphenol A co-treated with the compound] results in increased expression of IFNA16L1 mRNA (PMID 26496021)
- [bisphenol A co-treated with the compound] results in increased expression of IFT43 mRNA (PMID 26496021)
- the compound inhibits the reaction [Dexamethasone results in increased expression of IFT81 mRNA] (PMID 20032058)
- chrysin inhibits the reaction [the compound results in increased expression of IGF1 mRNA] (PMID 29247772)
- Metformin inhibits the reaction [the compound results in increased expression of IGF1 mRNA] (PMID 26492952)
- chrysin inhibits the reaction [the compound results in increased expression of IGF1R mRNA] (PMID 29247772)
- Metformin inhibits the reaction [the compound results in increased expression of IGF1R mRNA] (PMID 26492952)
- the compound inhibits the reaction [Dexamethasone results in increased expression of IGFBP3 mRNA] (PMID 20032058)
- the compound inhibits the reaction [Dexamethasone results in decreased expression of IGFBP5 mRNA] (PMID 20032058)
- [estradiol 3-benzoate co-treated with [the compound co-treated with Estradiol]] results in increased expression of IGH-6 mRNA (PMID 32741896)
- [estradiol 3-benzoate co-treated with [the compound co-treated with Estradiol]] results in increased expression of IGHA mRNA (PMID 32741896)
- [estradiol 3-benzoate co-treated with [the compound co-treated with Estradiol]] results in increased expression of IGKV2-112L2 mRNA (PMID 32741896)
- [estradiol 3-benzoate co-treated with [the compound co-treated with Estradiol]] results in increased expression of IGKV28 mRNA (PMID 32741896)
- [estradiol 3-benzoate co-treated with [the compound co-treated with Estradiol]] results in increased expression of IGKVL15 mRNA (PMID 32741896)
- [estradiol 3-benzoate co-treated with [the compound co-treated with Estradiol]] results in increased expression of IGLL1 mRNA (PMID 32741896)
- [bisphenol A co-treated with the compound] results in increased expression of IGLON5 mRNA (PMID 26496021)
- the compound inhibits the reaction [Dexamethasone results in decreased expression of IGSF1 mRNA] (PMID 20032058)
- [estradiol 3-benzoate co-treated with [the compound co-treated with Estradiol]] results in increased expression of IGSF10 mRNA (PMID 32741896)
- the compound inhibits the reaction [Dexamethasone results in decreased expression of IGSF10 mRNA] (PMID 20032058)
- [bisphenol A co-treated with the compound] results in increased expression of IGSF11 mRNA (PMID 26496021)
- [estradiol 3-benzoate co-treated with [the compound co-treated with Estradiol]] results in increased expression of IGSF6 mRNA (PMID 32741896)
- [estradiol 3-benzoate co-treated with [the compound co-treated with Estradiol]] results in increased expression of IGSF7L1 mRNA (PMID 32741896)
- [estradiol 3-benzoate co-treated with [the compound co-treated with Estradiol]] results in increased expression of IGTP mRNA (PMID 32741896)
- [estradiol 3-benzoate co-treated with [the compound co-treated with Estradiol]] results in increased expression of IKZF1 mRNA (PMID 32741896)
- [estradiol 3-benzoate co-treated with [the compound co-treated with Estradiol]] results in increased expression of IL10 mRNA (PMID 32741896)
- [estradiol 3-benzoate co-treated with [the compound co-treated with Estradiol]] results in increased expression of IL10RA mRNA (PMID 32741896)
- [bisphenol A co-treated with the compound] results in decreased expression of IL12A mRNA (PMID 26496021)
- [estradiol 3-benzoate co-treated with [the compound co-treated with Estradiol]] results in increased expression of IL1A mRNA (PMID 32741896)
- cinnamaldehyde inhibits the reaction [the compound results in increased expression of IL1B protein] (PMID 32628957)
- [estradiol 3-benzoate co-treated with [the compound co-treated with Estradiol]] results in increased expression of IL1B mRNA (PMID 32741896)
- IL1B protein results in decreased secretion of the compound (PMID 16388089)
- IL1B protein results in increased secretion of the compound (PMID 16388089)
- [estradiol 3-benzoate co-treated with [the compound co-treated with Estradiol]] results in increased expression of IL1R2 mRNA (PMID 32741896)
- [estradiol 3-benzoate co-treated with [the compound co-treated with Estradiol]] results in increased expression of IL1RN mRNA (PMID 32741896)
- [estradiol 3-benzoate co-treated with [the compound co-treated with Estradiol]] results in increased expression of IL21R mRNA (PMID 32741896)
- [estradiol 3-benzoate co-treated with [the compound co-treated with Estradiol]] results in increased expression of IL27RA mRNA (PMID 32741896)
- [estradiol 3-benzoate co-treated with [the compound co-treated with Estradiol]] results in increased expression of IL2RA mRNA (PMID 32741896)
- [estradiol 3-benzoate co-treated with [the compound co-treated with Estradiol]] results in increased expression of IL36B mRNA (PMID 32741896)
- cinnamaldehyde inhibits the reaction [the compound results in increased expression of IL6 protein] (PMID 32628957)
- Probenecid inhibits the reaction [the compound results in increased expression of IL6 protein] (PMID 37352135)
- the compound inhibits the reaction [Dexamethasone results in increased expression of IL6R mRNA] (PMID 20032058)
- [estradiol 3-benzoate co-treated with [the compound co-treated with Estradiol]] results in increased expression of IL7R mRNA (PMID 32741896)
- [estradiol 3-benzoate co-treated with [the compound co-treated with Estradiol]] results in increased expression of INHBB mRNA (PMID 32741896)
- [estradiol 3-benzoate co-treated with [the compound co-treated with Estradiol]] results in increased expression of INPP5D mRNA (PMID 32741896)
- [bisphenol A co-treated with the compound] results in decreased expression of INPP5F mRNA (PMID 26496021)
- INS protein results in decreased abundance of the compound (PMID 28300557)
- NR0B1 protein promotes the reaction [INS protein results in decreased abundance of the compound] (PMID 28300557)
- INS1 protein results in decreased chemical synthesis of the compound (PMID 22155228)
- [bisphenol A co-treated with the compound] results in decreased expression of INS2 mRNA (PMID 26496021)
- [the compound co-treated with Estradiol] results in increased expression of INSL6 mRNA (PMID 32741896)
- [bisphenol A co-treated with the compound] results in increased expression of IPMK mRNA (PMID 26496021)
- [estradiol 3-benzoate co-treated with [the compound co-treated with Estradiol]] results in increased expression of IRAG2 mRNA (PMID 32741896)
- [estradiol 3-benzoate co-treated with [the compound co-treated with Estradiol]] results in decreased expression of IRAK1BP1 mRNA (PMID 32741896)
- [estradiol 3-benzoate co-treated with [the compound co-treated with Estradiol]] results in increased expression of IRAK3 mRNA (PMID 32741896)
- [estradiol 3-benzoate co-treated with [the compound co-treated with Estradiol]] results in increased expression of IRF4 mRNA (PMID 32741896)
- [estradiol 3-benzoate co-treated with [the compound co-treated with Estradiol]] results in increased expression of IRF7 mRNA (PMID 32741896)
- [estradiol 3-benzoate co-treated with [the compound co-treated with Estradiol]] results in increased expression of IRGM mRNA (PMID 32741896)
- [estradiol 3-benzoate co-treated with [the compound co-treated with Estradiol]] results in increased expression of IRGM2 mRNA (PMID 32741896)
- the compound inhibits the reaction [Dexamethasone results in decreased expression of IRS1 mRNA] (PMID 20032058)
- [bisphenol A co-treated with the compound] results in increased expression of ISCA2 mRNA (PMID 26496021)
- [bisphenol A co-treated with the compound] results in increased expression of ISG15 mRNA (PMID 26496021)
- [estradiol 3-benzoate co-treated with [the compound co-treated with Estradiol]] results in increased expression of ISG15 mRNA (PMID 32741896)
- [bisphenol A co-treated with the compound] results in increased expression of ISYNA1 mRNA (PMID 26496021)
- [estradiol 3-benzoate co-treated with [the compound co-treated with Estradiol]] results in increased expression of ITGA4 mRNA (PMID 32741896)
- [estradiol 3-benzoate co-treated with [the compound co-treated with Estradiol]] results in increased expression of ITGA8 mRNA (PMID 32741896)
- [estradiol 3-benzoate co-treated with [the compound co-treated with Estradiol]] results in increased expression of ITGAM mRNA (PMID 32741896)
- [estradiol 3-benzoate co-treated with [the compound co-treated with Estradiol]] results in increased expression of ITGAX mRNA (PMID 32741896)
- [estradiol 3-benzoate co-treated with [the compound co-treated with Estradiol]] results in increased expression of ITGB2 mRNA (PMID 32741896)
- [estradiol 3-benzoate co-treated with [the compound co-treated with Estradiol]] results in increased expression of ITGB7 mRNA (PMID 32741896)
- [bisphenol A co-treated with the compound] results in decreased expression of ITLN1 mRNA (PMID 26496021)
- [bisphenol A co-treated with the compound] results in increased expression of ITPK1 mRNA (PMID 26496021)
- [bisphenol A co-treated with the compound] results in decreased expression of ITPKB mRNA (PMID 26496021)
- [bisphenol A co-treated with the compound] results in decreased expression of ITPRID1 mRNA (PMID 26496021)
- the compound inhibits the reaction [Dexamethasone results in decreased expression of ITSN1 mRNA] (PMID 20032058)
- [estradiol 3-benzoate co-treated with [the compound co-treated with Estradiol]] results in increased expression of IZUMO1R mRNA (PMID 32741896)
- the compound inhibits the reaction [Dexamethasone results in decreased expression of JADE1 mRNA] (PMID 20032058)
- cinnamaldehyde inhibits the reaction [the compound results in increased expression of JAK1 protein] (PMID 32628957)
- [estradiol 3-benzoate co-treated with [the compound co-treated with Estradiol]] results in increased expression of JCHAIN mRNA (PMID 32741896)
- [bisphenol A co-treated with the compound] results in decreased expression of KA11 mRNA (PMID 26496021)
- [estradiol 3-benzoate co-treated with [the compound co-treated with Estradiol]] results in decreased expression of KATNAL2 mRNA (PMID 32741896)
- [bisphenol A co-treated with the compound] results in increased expression of KAZALD1 mRNA (PMID 26496021)
- the compound inhibits the reaction [Dexamethasone results in decreased expression of KCNAB1 mRNA] (PMID 20032058)
- [the compound co-treated with Estradiol] results in increased expression of KCNB2 mRNA (PMID 32741896)
- [estradiol 3-benzoate co-treated with [the compound co-treated with Estradiol]] results in increased expression of KCND1 mRNA (PMID 32741896)
- [bisphenol A co-treated with the compound] results in decreased expression of KCND2 mRNA (PMID 26496021)
- [bisphenol A co-treated with the compound] results in decreased expression of KCNIP4 mRNA (PMID 26496021)
- [bisphenol A co-treated with the compound] results in decreased expression of KCNJ11 mRNA (PMID 26496021)
- [the compound co-treated with Estradiol] results in increased expression of KCNK12 mRNA (PMID 32741896)
- [estradiol 3-benzoate co-treated with [the compound co-treated with Estradiol]] results in increased expression of KCNK7 mRNA (PMID 32741896)
- [bisphenol A co-treated with the compound] results in decreased expression of KCNN2 mRNA (PMID 26496021)
- the compound inhibits the reaction [Dexamethasone results in decreased expression of KCNN4 mRNA] (PMID 20032058)
- [estradiol 3-benzoate co-treated with [the compound co-treated with Estradiol]] results in increased expression of KCNQ1 mRNA (PMID 32741896)
- [estradiol 3-benzoate co-treated with [the compound co-treated with Estradiol]] results in increased expression of KCNT1 mRNA (PMID 32741896)
- [bisphenol A co-treated with the compound] results in increased expression of KDELR1 mRNA (PMID 26496021)
- [bisphenol A co-treated with the compound] results in increased expression of KDELR3 mRNA (PMID 26496021)
- [bisphenol A co-treated with the compound] results in increased expression of KHDC3 mRNA (PMID 26496021)
- [the compound co-treated with Estradiol] results in increased expression of KHDRBS2 mRNA (PMID 32741896)
- [bisphenol A co-treated with the compound] results in decreased expression of KIAA2012 mRNA (PMID 26496021)
- [estradiol 3-benzoate co-treated with [the compound co-treated with Estradiol]] results in increased expression of KIF18B mRNA (PMID 32741896)
- the compound inhibits the reaction [Dexamethasone results in decreased expression of KIF1A mRNA] (PMID 20032058)
- [estradiol 3-benzoate co-treated with [the compound co-treated with Estradiol]] results in increased expression of KIF20A mRNA (PMID 32741896)
- [bisphenol A co-treated with the compound] results in increased expression of KIF21A mRNA (PMID 26496021)
- [estradiol 3-benzoate co-treated with [the compound co-treated with Estradiol]] results in decreased expression of KIF6 mRNA (PMID 32741896)
- [the compound co-treated with Estradiol] results in decreased expression of KIF6 mRNA (PMID 32741896)
- KISS1 protein modified form inhibits the reaction [glucagon-like peptide 1 (7-36)amide analog results in decreased secretion of the compound] (PMID 32726590)
- KISS1 protein modified form results in increased secretion of the compound (PMID 32726590)
- [bisphenol A co-treated with the compound] results in increased expression of KLHDC3 mRNA (PMID 26496021)
- [estradiol 3-benzoate co-treated with [the compound co-treated with Estradiol]] results in decreased expression of KLHL12 mRNA (PMID 32741896)
- [the compound co-treated with Estradiol] results in increased expression of KLHL2 mRNA (PMID 32741896)
- [estradiol 3-benzoate co-treated with [the compound co-treated with Estradiol]] results in increased expression of KLHL3 mRNA (PMID 32741896)
- [estradiol 3-benzoate co-treated with [the compound co-treated with Estradiol]] results in increased expression of KLHL6 mRNA (PMID 32741896)
- [the compound co-treated with Estradiol] results in increased expression of KLK1C4 mRNA (PMID 32741896)

Compound: Testosterone (MeSH D013739)
